SynGO synapse annotation of Rab35
GO-CAM causal activity model. Organism: Rattus norvegicus.
Rationale: Analyses of highly purified synaptic vesicles by mass spectrometric and immunoblot analyses using specific antibodies against RAB35 indicate presence of this GTPase in synaptic vesicles.. Experimental description: Legend to Figure 2 "Enrichment profiles of Rab GTPases on purified SVs isolated from rat brain homogenates, determined by quantitative immunoblotting"
Gene products: Rab35

Annotated activities:
1. activity of Rab35 [cell fractionation, immunodetection assay, mass spectrometry, qualitative western immunoblotting: PMID 20926670]
   occurs in: synaptic vesicle membrane (part of cerebral hemisphere) [PMID 20926670]